# Notch receptors
Organism: Homo sapiens
Source: HGNC, mainclass

Members (4):
1. NOTCH1, NOTCH2, NOTCH3, NOTCH4